# helvolic acid biosynthesis cytochrome P450 monooxygenase
KEGG ortholog K21445
Symbol: CYP5081A1, HELB1

[Functional classification]
  KEGG Orthology (KO) > Brite Hierarchies > Protein families: metabolism > Cytochrome P450
  Cytochrome P450 > Cytochrome P450, fungi type > CYP5081 family

[Cross-references]
  COG: COG2124

[References]
  Mitsuguchi H et al. Biosynthesis of steroidal antibiotic fusidanes: functional analysis of oxidosqualene cyclase and subsequent tailoring enzymes from Aspergillus fumigatus. J Am Chem Soc 131:6402-11 (2009) PMID:19415934
